# N-terminal acetyltransferase B complex catalytic subunit
KEGG ortholog K17972
Symbol: NAA20, NAT3
EC: 2.3.1.254

Diseases:
Autosomal recessive intellectual developmental disorder (H00768)

Functional classification:
KEGG Orthology (KO) > Brite Hierarchies > Protein families: genetic information processing > Mitochondrial biogenesis
Enzymes > 2. Transferases > 2.3  Acyltransferases > 2.3.1  Transferring groups other than aminoacyl groups > 2.3.1.254  N-terminal methionine Nalpha-acetyltransferase NatB
Mitochondrial biogenesis > Mitochondrial quality control factors > Mitochondrial dynamics > Actin cytoskeleton organization

Genes in model organisms:
Homo sapiens (human): NAA20
Mus musculus (house mouse): Naa20
Drosophila melanogaster (fruit fly): Naa20A, CG31730, Naa20B
Caenorhabditis elegans (nematode): natb-1
Saccharomyces cerevisiae (budding yeast): NAT3
Arabidopsis thaliana (thale cress): AT1G03150
Rattus norvegicus (rat): Naa20
Danio rerio (zebrafish): naa20
Schizosaccharomyces pombe (fission yeast): naa20
Oryza sativa japonica (Japanese rice): 4333816

Cross-references:
COG: COG0456
GO: 0004596

References:
Starheim KK et al. Identification of the human N(alpha)-acetyltransferase complex B (hNatB): a complex important for cell-cycle progression. Biochem J 415:325-31 (2008) doi:10.1042/BJ20080658
